# Cd209a
Organism: Mus musculus
Protein name: CD209 antigen-like protein A

Receptors in cell-cell communication lists:
1. Ceacam1 (Cell adhesion molecule CEACAM1): listed by CellChatDB v2; CEACAM signalling; cell-cell contact; PMID 16282604, 6246332